Organism: Methylobacillus flagellatus (strain ATCC 51484 / DSM 6875 / VKM B-1610 / KT)

Sub-pathway: NH(3) and pyruvate from D-alanine
Step 1 of 1: D-amino acid dehydrogenase, gene dadA (Mfla_0791), UniProt Q1H378, EC 1.4.99.-
  a D-alpha-amino acid + A + H2O = a 2-oxocarboxylate + AH2 + NH4(+) [RHEA:18125]
  Cofactors: FAD
  Function: Oxidative deamination of D-amino acids.

Pathway: D-alanine degradation (amino-acid degradation) in Methylobacillus flagellatus (strain ATCC 51484 / DSM 6875 / VKM B-1610 / KT).
